# LPCAT1, lysophosphatidylcholine acyltransferase 1 (Macaca mulatta)

Lipid-related gene in the LIPID MAPS Proteome Database (LMP014317). Gene ID 710144. UniProt F7CSN4.

Alternate names: lysophosphatidylcholine acyltransferase 1;
Map Location: chromosome:6
KEGG pathways: Ether lipid metabolism; Glycerophospholipid metabolism; Metabolic pathways
GO function: 1-acylglycerophosphocholine O-acyltransferase activity (IEA); 1-alkenylglycerophosphocholine O-acyltransferase activity (IEA); 1-alkylglycerophosphocholine O-acyltransferase activity (IEA); calcium ion binding (IEA)
GO process: negative regulation of phosphatidylcholine biosynthetic process (IEA); phosphatidylcholine acyl-chain remodeling (IEA); phospholipid biosynthetic process (IEA); positive regulation of protein catabolic process (IEA); retina development in camera-type eye (IEA); surfactant homeostasis (IEA)
GO component: endoplasmic reticulum (IEA); Golgi apparatus (IEA); lipid particle (IEA); membrane (IEA)
Domains: EF-hand domain; EF-hand domain pair; Phospholipid/glycerol acyltransferase